Organism: Mus musculus
Source: TRRUST v2
Content: regulatory links found by sentence-based text mining and checked by hand

Activated targets (8):
- Gys2 (glycogen synthase 2): PMID 17437057
- Insig1 (insulin induced gene 1): PMID 18627005
- Lpl (lipoprotein lipase): PMID 10634806
- Pdk4 (pyruvate dehydrogenase kinase, isoenzyme 4): PMID 19435887, 18308721
- Pparg (peroxisome proliferator activated receptor gamma): PMID 10926831
- Slc25a20 (solute carrier family 25 (mitochondrial carnitine/acylcarnitine translocase), member 20): PMID 19577614
- Tgfb1 (transforming growth factor, beta 1): PMID 18007025
- Ucp3 (uncoupling protein 3 (mitochondrial, proton carrier)): PMID 16857752

Repressed targets (1):
- Angptl4 (angiopoietin-like 4): PMID 15190076, 20378851

Targets, direction not stated (2):
- Sp1 (trans-acting transcription factor 1): PMID 16876120
- Foxo1 (forkhead box O1): PMID 18308721

Transcription factor: Ppard (peroxisome proliferator activator receptor delta)
